Relations of Homo sapiens STYXL1 in Comparative Toxicogenomics Database, through Pathway Commons
Gene-to-gene relations here were derived automatically, often by joining two papers through a shared chemical. They need not mean that one gene acts on the other.

STYXL1 has its state changed by AQP7 [PMID 11972053, 32406909]; AQP9 [PMID 11972053, 19341753, 32406909]; AS3MT [PMID 28537708, 32406909]; CTSL [PMID 23968587, 32406909]; GSTO1 [PMID 16930657, 32406909]; PNP [PMID 12928150, 19248796, 32406909]; SLCO1B1 [PMID 16479312, 32406909].
STYXL1 is affected by 2-methylcholine [PMID 21179406]; 2-palmitoylglycerol [PMID 37199045]; Lactic Acid [PMID 30851411]; N(alpha)-methyl-L-tryptophan [PMID 31054353]; Selenium [PMID 19244175]; Vitamin E [PMID 19244175]; all-trans-retinoic acid [PMID 33167477]; aristolochic acid A [PMID 33212167]; arsenite(3-) [PMID 32406909]; butanal [PMID 26079696]; cadmium atom [PMID 35301059]; copper(II) sulfate [PMID 19549813]; cyclosporin A [PMID 20106945]; daidzein [PMID 27424125]; daidzein 7-O-beta-D-glucoside [PMID 27424125]; genistein [PMID 27424125]; genistein 7-O-beta-D-glucoside [PMID 27424125]; glycitein [PMID 27424125]; glycitin [PMID 27424125]; methotrexate [PMID 24449571]; tunicamycin [PMID 22378314, 29453283]; urethane [PMID 28818685]; valproic acid [PMID 23179753, 25979313, 27188386, 29154799].
STYXL1 is in a complex with G3BP1.